# The Corynebacterial Porin A (PorA) Family (TC 1.B.34)

Transporter Classification Database family. Class 1: Channels/Pores; subclass 1.B: β-Barrel Porins. Superfamily: Outer Membrane Pore-forming Protein V (OMPP-V) Superfamily. 20 transport systems.

1.B.34.1.1  Outer membrane porin with a single transmembrane α-helical TMS, PorA (Lichtinger et al. 2001; Costa-Riu et al. 2003; Costa-Riu et al. 2003).
Example: PorA of Corynebacterium glutamicum (Q9X711) [Corynebacteria]
Substrates: molecule
Protein: Q79VC8 - PORIN -   - 1 TMS - Cell membrane / Multi-pass membrane protein
PMIDs: 12948626, 9790664

1.B.34.1.2  PorA homologue
Example: PorA of Corynebacterium efficiens (C8NJV5) [Corynebacteria]
Substrates: molecule
Protein: C8NJV5 - Anion specific porin - Corynebacterium efficiens (strain DSM 44549 / YS-314 / AJ 12310 / JCM 11189 / NBRC 100395)

1.B.34.1.3  Putative porin of 41 aas
Example: PP of Corynebacterium casei [Actinobacteria]
Substrates: molecule
Protein: G7HYA1 - Putative uncharacterized protein - Corynebacterium casei UCMA 3821 - 1 TMS

1.B.34.1.4  Putative porin
Example: PP of Corynebacterium matruchotii [Actinomycetes]
Substrates: molecule
Protein: E0DDK1 - Uncharacterized protein - Corynebacterium matruchotii ATCC 14266

1.B.34.1.5  Uncharacterized porin of 45 aas.
Example: UP of Corynebacterium mustelae
Protein: AKK06987.1 - hypothetical protein CMUST_13465 - Corynebacterium mustelae

1.B.34.1.6  Putative porin of 68 aas and possibly 2 TMSs, one N-terminal and one C-terminal.
Example: PP of Corynebacterium pollutisoli
Protein: WP_085549329 - WP_085549329.1 hypothetical protein - Corynebacterium pollutisoli

1.B.34.1.7  Uncharacterized porin of 68 aas
Example: UP of Corynebacterium testudinoris
Protein: WP_047253868 - WP_047253868.1 hypothetical protein - Corynebacterium testudinoris - 1 TMS

1.B.34.1.8  Uncharacterized porin of 43 aas
Example: UP of Corynebacterium cystitidis
Protein: SES17047 - SES17047.1 hypothetical protein SAMN05661109_02084 - Corynebacterium cystitidis DSM 20524

1.B.34.1.9  Uncharacterized porin of 43 aas
Example: UP of Corynebacterium choanis
Protein: WP_123925997 - WP_123925997.1 porin - Corynebacterium choanis

1.B.34.2.1  Outer membrane porin, PorA (Schiffler et al. 2007).
Example: PorA of Corynebacterium diphtheriae (A5PGX0) [Corynebacteria]
Substrates: molecule
Protein: A5PGX0 - Porin protein A - Corynebacterium diphtheriae - Cell inner membrane / Multi-pass membrane protein
PMIDs: 17720794

1.B.34.2.2  PorA homologue
Example: PorA of Corynebacterium ulcerans (G0CNV6) [Corynebacteria]
Substrates: molecule
Protein: G0CNV6 - Putative uncharacterized protein - Corynebacterium ulcerans 809 - 1 TMS

1.B.34.2.3  Uncharacterized porin of 46 aas and 1 TMS
Example: UP of Corynebacterium diphtheriae
Protein: AEX77393 - AEX77393.1 hypothetical protein CDHC02_1904 - Corynebacterium diphtheriae HC02 - 1 TMS

1.B.34.3.1  Homooligomeric anion-selective outer envelope porin of 40 aas with a channel diameter of 1.4 nm, PorA (Abdali et al. 2013). Positively charged residues in the channel lumen formed by the oligomeric α-helical wheels account for its anionic selectivity. Based on the sequence of PorA, a large functional transmembrane 40 aa peptide porin, built entirely from short synthetic α-helical peptides, has been construced (Krishnan R et al. 2019).
Example: PorA of Corynebacterium jeikeium [Actinobacteria]
Substrates: anion
Protein: Q4JXN7 - Predicted cell wall channel - Corynebacterium jeikeium (strain K411) - 1 TMS

1.B.34.3.2  Uncharacterized porin with 73 aas and one TMS.
Example: UP of Corynebacterium nuruki
Substrates: molecule
Protein: WP_010120271.1 - hypothetical protein - Corynebacterium nuruki - 1 TMS

1.B.34.3.3  Uncharacterized α-helical porin of 97 aas and 1 TMS.
Example: UP of Corynebacterium resistens
Protein: AEI08529.1 - hypothetical protein CRES_0166 - Corynebacterium resistens DSM 45100 - 1 TMS

1.B.34.3.4  Uncharacterized porin of 43 aas and 1 α-helical TMS
Example: UP of Corynebacterium jeikeium
Substrates: molecule
Protein: SCX03107.1 - hypothetical protein CJBVI_0254 - Corynebacterium jeikeium

1.B.34.3.5  Uncharacterized porin of 41 aas and one α-helical TMS.
Example: Porin of Corynebacterium jeikeium
Substrates: molecule
Protein: SQI24628 - SQI24628.1 Uncharacterised protein - Corynebacterium jeikeium

1.B.34.4.1  Uncharacterized protein of 59 aas and one putative C-terminal TMS.
Example: UP of Corynebacterium sp. BCW_4722
Protein: WP_075469225 - WP_075469225.1 hypothetical protein - Corynebacterium sp. BCW_4722

1.B.34.4.2  Uncharacterized porin of 55 aas and 1 C-terminal TMS
Example: UP of Corynebacterium coyleae
Protein: SEB47250 - SEB47250.1 hypothetical protein SAMN04488531_0672 - Corynebacterium coyleae - 1 TMS

1.B.34.4.3  Uncharacterized porin of 48 aas and 1 C-terminal TMS
Example: UP of Corynebacterium afermentans
Protein: SIQ09903 - SIQ09903.1 hypothetical protein SAMN05421802_10648 - Corynebacterium afermentans